Protein complexes predicted from mass spectrometry experiments, hu.MAP 3.0, confidence level 6 of 6 (1 is the highest)
Organism: Homo sapiens

Complex 12882.1: CD79A, CBS, SLC25A36, NKIRAS1
Complex 12883.1: SETD3, FAM177A1, RHOJ
Complex 12884.1: COL2A1, COL4A2, COL5A1, COL8A1, OSCAR
Complex 12885.1: EIF2D, SLC25A42, SLC49A4, C6orf62, SLC22A4
Complex 12886.1: PAK3, CLEC16A, RASSF8
Complex 12887.1: GSS, CALHM5, ZDHHC16, PDXP
Complex 12888.1: PXDNL, RHOBTB1, CUL3, KLHL12, DCUN1D2, DCUN1D1, KLHL3, USP25
Complex 12889.1: CCDC172, MIPOL1, LRRC39, NINL
Complex 12890.1: CXCL14, PRR20C, TRPM3
Complex 12891.1: ARHGEF37, FCHSD2, FASLG, DNMBP, TLCD3B, SNX33, BIN3, SNX9
Complex 12892.1: HS3ST1, B4GALT5, MMP10, BMP4, NMU, IFNE, ST8SIA2
Complex 12893.1: MYO1D, ASPM, DTD2
Complex 12894.1: RBL1, EP300, MATCAP1, METTL2B, C3orf62, CREBBP, CITED1, CITED2, BDH2
Complex 12895.1: MPST, BROX
Complex 12896.1: TPTE2, RXFP4, Q8WTQ1, RMND1
Complex 12897.1: FOXO6, LNP1, FOXO3, TBC1D4, PFKFB2, MITF, SRGAP2, PLEKHG5, SASH1, BRAF, TFEB, TFE3, PTPN3, YWHAQ, MARK3, CDC25B, YWHAB, SFN, IRS1, ZFP36L2, ATXN1, HDAC4, YWHAG, YWHAE, YWHAZ, FOXO4, YWHAH, DMTN, SPIRE1, FOXO1, TIAM1, SHROOM2, FAM53B, SPEG, SHROOM1, SMTNL2, ANKRD55, DOCK11, SAMD4B, ATAT1, SH3PXD2A, VPS13D, SYDE2, DENND4C, ANKRD34A, WWC2, KIAA0930, PLEKHA7, MAST2, CRTC1, PLEKHM3, USP43, MARK2, DENND4A, SRGAP1, SH3RF1, TBC1D1, PACS2, CDR2L, RALGPS2, HOMEZ, CBARP, PARP8, SPATA18, SH3RF3, SHROOM3, SPIRE2, BAD, NKD2, AKT1S1, FAM163A, SPATA13, SYNGAP1, TEAD3, MAP3K3, SORBS1, WWTR1, ZNF395, PLEKHA3, FAM53C, MARK1, PI4KB, SUCO, ERRFI1, USP21, SAMD4A, GAB2, HDAC5, MAST1, R3HDM2, MAP3K2, IRS2, GPSM3
Complex 12898.1: ANXA3, CFAP58, ELOA2
Complex 12899.1: SLIT1, GALNT3
Complex 12900.1: DCTN6, SYNJ2, AKR7A2, DCTN3, KLHL2, ACTR1B, CAPZA2, CAPZB, CAPZA1, ACTR1A, WASHC5, DCTN2, DCTN1, ARHGAP44, WASHC4, PLEKHO1, SH3D19, N4BP2L1, CARMIL1, WASHC2A, ARHGAP17, CARMIL2, RCSD1, CRACDL, CRACD, RTKN2, MICALL1, TMEM167A, PLEKHO2, CNOT9, SH3KBP1, TRIM47, ARAP1, DCTN5, KIAA1671, WNK3, TRIM8, CNOT12, PDGFD, DEFB127, CPVL, ACTR10, DCTN4, ASAP1, STAP1, MGAT4A, WASHC3, SH3BP1, WASHC2C, CD2AP
Complex 12901.1: SLC4A2, SLC6A9, SRARP
Complex 12902.1: RLN2, CCR2, POTEE
Complex 12903.1: ORMDL2, SLCO1B3, SLCO1B1
Complex 12904.1: TMTC2, B3GNT4, PCDHB8, PCDHB10, MYRF, PCDHB9, PCDHB5, PCDHB4, PCDHB2, PCDHB13, PCDHGB2, PCDHGA6
Complex 12905.1: ABCD4, ESYT1
Complex 12906.1: ARMS2, DLST, OGDH, PAGE2B, TCAIM, OGDHL
Complex 12907.1: ISCA2, RAB37, KRCC1
Complex 12908.1: MBTPS2, NKAIN1, OR6T1, LPAR3
Complex 12909.1: VPS36, CHMP6, SNF8, VPS25
Complex 12910.1: RPS27A, FAM78B, LRRC42
Complex 12911.1: NR4A1, TMTC4, OTUB2, SNX12, PCDHGC5
Complex 12912.1: IHO1, HHIPL1
Complex 12913.1: KCNA4, ZNF362, FGF13, ZFP64
Complex 12914.1: PGAP6, ATP1B4, PCDHGC5
Complex 12915.1: ZFPL1, PITPNM3, OSBPL7, OSBPL6
Complex 12916.1: BOD1L2, PPCDC, FMN2
Complex 12917.1: VPS37C, UMAD1, PSPN, PDCD6, VPS37A, PDCD6IP, MVB12A, TSG101, MVB12B, VPS37B, TAS2R7, UBAP1, VPS28
Complex 12918.1: A0A5H1ZRP1, HIP1, PIK3C2A, GAK, SEC16A, SYNJ1, AP1G1, DNAJC6, AP1G2, AP2A2, SEC24B, STAMBP, AP2A1, SP1, COMT, EPS15, AMPH, NUMB, CLTCL1, AP2S1, AP1S2, AP1S1, AP2B1, CLTC, FCHO2, AP1B1, CLINT1, RALBP1, ITSN1, MEA1, AAK1, RUNDC3A, AP1AR, AAGAB, AFTPH, NECAP1, TNRC6A, REPS2, DENND1A, SMAP2, STON2, AP2M1, REPS1, STAMBPL1, RUNDC3B, AP1S3, CCDC32, AP1M1, KIF13A, ZNF106, WNK1, C10orf88, GKN1, BMP2K, NECAP2, ITSN2, HEATR5B, EPS15L1, GULP1, SYNRG, EPN1, AP1M2
Complex 12919.1: CCDC57, CEP135, MYPOP, BORCS6, CEP250, ODF2L
Complex 12920.1: VWC2L, STAT6, NCOA1, SPX
Complex 12921.1: BRF1, VCPKMT, INPP5F
